# probable two-component sensor (PA1396)

Organism: Pseudomonas aeruginosa PAO1
Location: Cytoplasmic Membrane
General function: signal transduction, phosphorylation, phosphorelay signal transduction system
Specific function: phosphorelay sensor kinase activity, transferase activity, transferring phosphorus-containing groups, signal transducer activity

## Gene Ontology
Component: membrane
Function: phosphorelay sensor kinase activity; transferase activity, transferring phosphorus-containing groups; signal transducer activity
Process: signal transduction; phosphorylation; phosphorelay signal transduction system